ZFYVE19 (zinc finger, FYVE domain containing 19)
Signalling relations curated in SPIKE. Organism: Homo sapiens.

Upstream: ATM regulates (effect not stated) ZFYVE19 by phosphorylation [Matsuoka 2007, PMID 17525332]